Glycan: (2,3deryHex)1 (Gal)1 (LFuc)1
KEGG glycan G08198

Properties:
- Mass: 456.4
- Composition: (2,3deryHex)1 (Gal)1 (LFuc)1

Cross-references:
- CCSD
- GlyTouCan: G80767JE
- JCGGDB: JCGG-STR013801
